Left side:
- heptan-2-one: CHEBI:5672; formula C7H14O, charge 0; SMILES CCCCCC(C)=O
- hydrogen cyanide: CHEBI:18407; formula CHN, charge 0; SMILES C#N
Right side:
- (2S)-2-hydroxy-2-methylheptanenitrile: CHEBI:197346; formula C8H15NO, charge 0; SMILES CCCCC[C@](C)(O)C#N
Reaction SMILES (left to right): CCCCCC(C)=O.C#N>>CCCCC[C@](C)(O)C#N
Status: approved, chemically balanced.

Enzymes curated in Swiss-Prot (1 proteins, 1 organisms):
- Manihot esculenta (Cassava) (Jatropha manihot): HNL, (S)-hydroxynitrile lyase (P52705; experimental)

These participants make up RHEA:77483: heptan-2-one + hydrogen cyanide = (2S)-2-hydroxy-2-methylheptanenitrile
Gene Ontology function: GO:0052891 aliphatic (S)-hydroxynitrile lyase activity
Comment: Published in: Förster S., Roos J., Effenberger F., Wajant H. and Sprauer A. The first recombinant hydroxynitrile lyase and its application in the synthesis of (S)-cyanohydrins. Angew. Chem. Int. Ed. Engl. 35:437-439 (1996) DOI=10.1002/anie.199604371
Specific form of: a disubstituted aliphatic (S)-hydroxynitrile = a ketone + hydrogen cyanide (RHEA:56592)
